tyrosine-tRNA ligase (EC 6.1.1.1): catalytic mechanism

Tyrosine-tRNA ligases (TyrRS; also known as Tyrosyl-tRNA synthetases, EC:6.1.1.1) are widely distributed, being found in archaea, bacteria and eukaryotes. TyrRS is a homodimer which attaches Tyr to the appropriate tRNA. TyrRS is a class I tRNA synthetases, so it aminoacylates the 2'-OH of the nucleotide at the 3' end of the tRNA.
Reference protein: Tyrosine--tRNA ligase, tyrS (P00952) of Geobacillus stearothermophilus (Bacillus stearothermophilus)
Reaction: L-tyrosine zwitterion (CHEBI:58315) + ATP(4-) (CHEBI:30616) + AMP 3'-end(1-) residue (CHEBI:78442) => 3'-(L-tyrosyl)adenylyl(1-) group (CHEBI:78536) + hydron (CHEBI:15378) + adenosine 5'-monophosphate(2-) (CHEBI:456215) + diphosphate(3-) (CHEBI:33019)

Mechanism proposal 1 (rating 3 of 3): Substrate binding induces a conformational change that brings the residues Lys82 and Arg86 into catalytic range [PMID:3284584]. The carboxylate group of the substrate L-tyrosine acts as a nucleophile and attacks the alpha-phosphate of the ATP in a substitution reaction that liberates pyrophosphate. The phosphate of the tyrosine-AMP complex deprotonates the OH of the ribose ring, which acts as a nucleophile to attack the carbonyl group of the tyrosine in the tyrosine-AMP complex in a substitution reaction, liberating AMP.
Step 1. The carboxylate group of the substrate L-tyrosine acts as a nucleophile and attacks the alpha-phosphate of the ATP in a substitution reaction that liberates pyrophosphate. Mg(II) and all catalytic residues stabilise the intermediates formed. Thr234 also affects the steric outcome of the reaction.
Step 2. The phosphate of the tyrosine-AMP complex deprotonates the OH of the ribose ring, which acts as a nucleophile to attack the carbonyl group of the tyrosine in the tyrosine-AMP complex in a substitution reaction, liberating AMP. Mg(II), Thr40, His48, Lys82, Arg86 and Gln173 all stabilise the intermediates formed.
Chemical components: intermediate terminated, overall product formed, bimolecular nucleophilic substitution, overall reactant used, intermediate formation, proton transfer
References: Reconstruction by site-directed mutagenesis of the transition state for the activation of tyrosine by the tyrosyl-tRNA synthetase: a mobile loop envelopes the transition state in an induced-fit mechanism (PMID:3284584); Stabilization of the transition state for the transfer of tyrosine to tRNATyr by tyrosyl-tRNA synthetase (PMID:11023794); Correlating amino acid conservation with function in tyrosyl-tRNA synthetase (PMID:11023793); Involvement of threonine 234 in catalysis of tyrosyl adenylate formation by tyrosyl-tRNA synthetase (PMID:8257697); Interaction of the Neurospora crassa mitochondrial tyrosyl-tRNA synthetase (CYT-18 protein) with the group I intron P4-P6 domain. thermodynamic analysis and the role of metal ions1 1Edited by D. E. Draper (PMID:11327760)

Catalytic residues:
- His48 (His48 in PDB 2ts1 chain A, CATH 3.40.50.620): electrostatic stabiliser, hydrogen bond donor
- Asp194 (Asp194 in PDB 2ts1 chain A, CATH 3.40.50.620): electrostatic stabiliser, hydrogen bond acceptor
- Lys230 (Lys230 in PDB 2ts1 chain A, CATH 1.10.240.10): electrostatic stabiliser, hydrogen bond donor
- Lys233 (Lys233 in PDB 2ts1 chain A, CATH 1.10.240.10): electrostatic stabiliser, hydrogen bond donor
- Thr234 (Thr234 in PDB 2ts1 chain A, CATH 1.10.240.10): electrostatic stabiliser, hydrogen bond acceptor, hydrogen bond donor, metal ligand
- Gln173 (Gln173 in PDB 2ts1 chain A, CATH 3.40.50.620): electrostatic stabiliser, hydrogen bond acceptor
- Thr40 (Thr40 in PDB 2ts1 chain A, CATH 3.40.50.620): electrostatic stabiliser, hydrogen bond donor
- His45 (His45 in PDB 2ts1 chain A, CATH 3.40.50.620): electrostatic stabiliser, hydrogen bond donor
- Lys82 (Lys82 in PDB 2ts1 chain A, CATH 3.40.50.620): electrostatic stabiliser, hydrogen bond donor
- Arg86 (Arg86 in PDB 2ts1 chain A, CATH 3.40.50.620): electrostatic stabiliser, hydrogen bond donor
